# C1c-C5a:*-*:C1a+C6a+O1a-C1a+C4a+O5a; C6a-C4a:O6a-*:C1c+O6a-C5a+O4a
KEGG reaction class RC02658 (atom-type changes at the reaction centre, the different atoms and the matched atoms)

Substrate-product pairs
- (R)-Lactate / Methylglyoxal

Reactions
- (R)-Lactate <=> Methylglyoxal + H2O (R09796)

Pathways
- Pyruvate metabolism (rn00620)
- Metabolic pathways (rn01100)
- Microbial metabolism in diverse environments (rn01120)

Orthologs
- D-lactate dehydratase / protein deglycase [EC:4.2.1.130 3.5.1.124] (K05523)
- D-lactate dehydratase [EC:4.2.1.130] (K18881)
- D-lactate dehydratase [EC:4.2.1.130] (K22211)
